EC 1.5.1.27: 1,2-dehydroreticulinium reductase (NADPH) (BRENDA)
Reaction: (R)-reticuline + NADP+ = 1,2-Dehydroreticulinium + NADPH + H+
Class: Oxidoreductases > Acting on the CH-NH group of donors > With NAD+ or NADP+ as acceptor
Synonyms: 1,2 dehydroreticuline reductase, 1,2-Dehydroreticuline reductase, 1,2-Dehydroreticulinium ion reductase, DRR, NADPH 1,2-dehydroreticuline reductase, PrDRR, PsDRR1, PsREPI, Reductase, 1,2-dehydroreticuline, reticuline epimerase, STORR
BRENDA pathways: morphine biosynthesis
KEGG pathways: Biosynthesis of secondary metabolites; Isoquinoline alkaloid biosynthesis
MetaCyc pathways: morphine biosynthesis

Protein:
- no activity in Argemone hunnemannii, no activity in Dicentra spectabilis, no activity in Fumaria macrosepta, no activity in Papaver oreophilum, no activity in Papaver persicum, Papaver bracteatum, Papaver somniferum, Papaver rhoeas [De-Eknamkul 1992, De-Eknamkul 1990, De-Eknamkul 1991, Farrow 2015]
- STORR (P0DKI7); Papaver somniferum [Farrow 2015, Winzer 2015]

Natural substrates and products:
- the bifunctional CYP82Y2 fusion enzyme termed reticuline epimerase (PsREPI) is a fusion between a cytochrome P450 (CYP) and an aldo-keto reductase (AKR) catalyzes the S-to-R epimerization of reticuline via 1,2-dehydroreticuline; Papaver somniferum [Farrow 2015]
- 1,2-Dehydroreticuline + NADPH -> ? (formation of the precursor of morphinan alkaloids); Papaver somniferum [De-Eknamkul 1990]
- 1,2-Dehydroreticuline + NADPH -> ? (the enzyme catalyzes the provision of (R)-reticuline for the formation of morphinian alkaloids that possess also (R)-configuration at the chiral centre); Papaver somniferum [De-Eknamkul 1992]
- 1,2-dehydroreticulinium + NADPH + H+ <=> (R)-reticuline + NADP+; Papaver somniferum, Papaver rhoeas [Farrow 2015]
- 1,2-dehydroreticulinium + NADPH + H+ => (R)-reticuline + NADP+; Papaver somniferum [Farrow 2015, Winzer 2015]

Substrates and products:
- enzyme PsREPI also catalyzes the stereochemical inversion of (S)-N-methylcoclaurine; Papaver somniferum [Farrow 2015]
- 1,2-dehydro-N-methylcoclaurine + NADPH + H+ -> N-methylcoclaurine + NADP+ (PrDRR reduces 1,2-dehydro-N-methylcoclaurine to N-methylcoclaurine, although the low product yield precludes determination of the enantiomer); Papaver rhoeas [Farrow 2015]
- 1,2-dehydro-N-methylcoclaurine + NADPH + H+ -> N-methylcoclaurine + NADP+ (PsDRR1 reduces 1,2-dehydro-N-methylcoclaurine to N-methylcoclaurine, although the low product yield precludes determination of the enantiomer); Papaver somniferum [Farrow 2015]
- 1,2-dehydroreticuline + NADPH + H+ -> (R)-reticuline + NADP+; Papaver somniferum, Papaver bracteatum [De-Eknamkul 1992, De-Eknamkul 1990]
- 1,2-dehydroreticulinium + NADPH + H+ <=> (R)-reticuline + NADP+ (under conditions favoring oxidation, PrDRR converts (R)-reticuline, but not (S)-reticuline, to 1,2-dehydroreticuline); Papaver rhoeas [Farrow 2015]
- 1,2-dehydroreticulinium + NADPH + H+ <=> (R)-reticuline + NADP+ (under conditions favoring oxidation, PsDRR1 converts (R)-reticuline, but not (S)-reticuline, to 1,2-dehydroreticuline); Papaver somniferum [Farrow 2015]
- 1,2-dehydroreticulinium + NADPH + H+ => (R)-reticuline + NADP+ (no activity in the back reaction); Papaver somniferum [Farrow 2015]

Cofactors:
- NADP+; Papaver somniferum, Papaver rhoeas [Farrow 2015]
- NADPH; Papaver somniferum, Papaver rhoeas [De-Eknamkul 1992, Farrow 2015, Winzer 2015]

Inhibitors (-):
- (R)-reticuline; Papaver somniferum [De-Eknamkul 1991]
- (S)-Coclaurine; Papaver somniferum [De-Eknamkul 1992, De-Eknamkul 1991]
- (S)-N-methylcoclaurine; Papaver somniferum [De-Eknamkul 1992, De-Eknamkul 1991]
- (S)-norreticuline; Papaver somniferum [De-Eknamkul 1992, De-Eknamkul 1991]
- (S)-reticuline; Papaver somniferum [De-Eknamkul 1992, De-Eknamkul 1991]
- 6-O-methyllaudanosoline; Papaver somniferum [De-Eknamkul 1992, De-Eknamkul 1991]
- codeine; Papaver somniferum [De-Eknamkul 1992, De-Eknamkul 1991]
- morphine; Papaver somniferum [De-Eknamkul 1992, De-Eknamkul 1991]
- oripavine; Papaver somniferum [De-Eknamkul 1992, De-Eknamkul 1991]
- salutaridine; Papaver somniferum [De-Eknamkul 1992, De-Eknamkul 1991]
- thebaine; Papaver somniferum [De-Eknamkul 1992, De-Eknamkul 1991]

KM:
- 0.007 mM for NADPH; Papaver somniferum [De-Eknamkul 1992, De-Eknamkul 1990, De-Eknamkul 1991]
- 0.01 mM for 1,2-dehydroreticuline; Papaver somniferum [De-Eknamkul 1992, De-Eknamkul 1990, De-Eknamkul 1991]

Specific activity:
- assay for the enzyme in crude extract; Papaver somniferum [De-Eknamkul 1991]

Function:
- evolution (the enzyme belongs to the aldo-keto reductase family); Papaver somniferum [Winzer 2015]
- physiological function (direction of metabolites to morphinan biosynthesis requires isomerization of (S)- to (R)-reticuline. The P450 module of the bifunctional enzyme is responsible for the conversion of (S)-reticuline to 1,2-dehydroreticuline, whereas the oxidoreductase module converts 1,2-dehydroreticuline to (R)-reticuline rather than functioning as a P450 redox partner. Proteomic analysis confirms that these two modules are contained on a single polypeptide in vivo); Papaver somniferum [Winzer 2015]

Localisation:
- cytosol; Papaver somniferum [De-Eknamkul 1992, De-Eknamkul 1990]
- microsome; Papaver somniferum, Papaver rhoeas [Farrow 2015]

Source tissue:
- no activity in cell cultures; Papaver somniferum, Papaver bracteatum [De-Eknamkul 1990]
- seedling; Papaver somniferum [De-Eknamkul 1992, De-Eknamkul 1990, De-Eknamkul 1991]

Variants:
- RNAi-mediated silencing of the COR gene family in opium poppy8, and the pTRV2-REPI-a construct targeted a corresponding region in the AKR domain of enzyme PsREPI. Relative REPI transcript abundance is significantly reduced in plants subjected to virus-induced gene silencing using all three constructs as compared to those transformed with empty vector, and the resulting alkaloid profiles are remarkably similar in both the latex and roots; Papaver somniferum [Farrow 2015]

Subunits:
- monomer (1 * 30000, SDS-PAGE); Papaver somniferum [De-Eknamkul 1992, De-Eknamkul 1990]

Molecular weight:
- 30000 Da (gel filtration); Papaver somniferum [De-Eknamkul 1992, De-Eknamkul 1990]

pH optimum:
- 6-9 (reduction of 1,2-dehydroreticuline, broad pH optimum); Papaver somniferum, Papaver rhoeas [Farrow 2015]
- 8.5; Papaver somniferum [De-Eknamkul 1992, De-Eknamkul 1990, De-Eknamkul 1991]
- 8.8 (oxidation of (R)-reticuline); Papaver somniferum, Papaver rhoeas [Farrow 2015]

Temperature optimum:
- 30 °C; Papaver somniferum [De-Eknamkul 1992, De-Eknamkul 1990, De-Eknamkul 1991]

Stability:
- stablilized by NADPH, 1 mM; Papaver somniferum [De-Eknamkul 1992, De-Eknamkul 1990]

Storage:
- -20°C, 1 mM NADPH, 50% loss of activity after 30 days; Papaver bracteatum [De-Eknamkul 1992, De-Eknamkul 1990]
- 4°C, 1 mM NADPH, 50% loss of activity after 20 days; Papaver somniferum [De-Eknamkul 1992, De-Eknamkul 1990, De-Eknamkul 1991]

Cloning:
- DNA and amino acid sequence determination and analysis, the genetic locus, designated STORR [(S)- to (R)-reticuline] encodes both cytochrome P450 and oxidoreductase modules; Papaver somniferum [Winzer 2015]
- gene PrDRR, genetic map, recombinant expression of His-tagged enzyme in Saccharomyces cerevisiae; Papaver rhoeas [Farrow 2015]
- gene PsDRR1, genetic map, recombinant expression of His-tagged enzyme in Saccharomyces cerevisiae; Papaver somniferum [Farrow 2015]

Purification:
- recombinant His-tagged enzyme from Saccharomyces cerevisiae by nickel affinity chromatography; Papaver somniferum, Papaver rhoeas [Farrow 2015]

Names used:
- DRR; Papaver somniferum, Papaver rhoeas [Farrow 2015]
- PrDRR; Papaver rhoeas [Farrow 2015]
- PsDRR1; Papaver somniferum [Farrow 2015]
- PsREPI; Papaver somniferum [Farrow 2015]
- reticuline epimerase (for the bifunctional enzyme); Papaver somniferum [Farrow 2015]
- STORR; Papaver somniferum [Winzer 2015]

References:
[De-Eknamkul 1992] De-Eknamkul, W.; Zenk, M.H. Purification and properties of 1,2-dehydroreticuline reductase from Papaver somniferum seedlings (1992), Phytochemistry, 31, 813-821.
[De-Eknamkul 1990] De-Eknamkul, W.; Zenk, M.H. Enzymic formation of (R)-reticuline from 1,2-dehydroreticuline in the opium poppy plant (1990), Tetrahedron Lett., 31, 4855-4858.
[De-Eknamkul 1991] De-Eknamkul, W.; Zenk, M.H. Homogeneous 1,2-dehydroreticuline reductase from opium poppy plant (1991), Microb. Util. Renewable Resour., 7, 87-98.
[Farrow 2015] Farrow, S.C.; Hagel, J.M.; Beaudoin, G.A.; Burns, D.C.; Facchini, P.J. Stereochemical inversion of (S)-reticuline by a cytochrome P450 fusion in opium poppy (2015), Nat. Chem. Biol., 11, 728-732 .
[Winzer 2015] Winzer, T.; Kern, M.; King, A.J.; Larson, T.R.; Teodor, R.I.; Donninger, S.L.; Li, Y.; Dowle, A.A.; Cartwright, J.; Bates, R.; Ashford, D.; Thomas, J.; Walker, C.; Bowser, T.A.; Graham, I.A. Plant science. Morphinan biosynthesis in opium poppy requires a P450-oxidoreductase fusion protein (2015), Science, 349, 309-312 .